GRIA1: pathway-derived functional interactions
Reactome functional interaction network. Organism: Homo sapiens.

- GRIA1 acts on [activation] GRIN2A.
- GRIA1 acts on and is acted on by [activation, catalysis, shared input] DLG1, DLG4.
- GRIA1 acts on and is acted on by [activation, catalysis] ACTN2, CAMK2A, CAMK2B, DLG2, DLG3, GRIN1, GRIN2B, LRRC7, NEFL.
- GRIA1 is acted on by [activation, catalysis] CAMK2D, CAMK2G.
- GRIA1 is acted on by [catalysis] CSNK1D, NSF, PRKCA, PRKCB, PRKCG.
- GRIA1 is acted on by [expression control] BCL11A, JUND, SP1.
- GRIA1 is functionally linked, without direction, to [same complex, same reaction] TRAPPC2B.
- GRIA1 is functionally linked, without direction, to [same complex, shared input] CNIH2, CNIH3, GOLGA2, GORASP1, LRFN1, RAB1A, SAR1B, SEC13, SEC16A, SEC16B, SEC22B, SEC23A, SEC23IP, SEC24A, SEC24B, SEC24C, SEC24D, SEC31A, TFG, TRAPPC1, TRAPPC10, TRAPPC2L, TRAPPC3, TRAPPC4, TRAPPC5, TRAPPC6A, TRAPPC6B, TRAPPC9, USO1.
- GRIA1 is functionally linked, without direction, to [same complex] GRIA2, GRIA3, GRIA4.
- GRIA1 is functionally linked, without direction, to [same reaction] CALM3.
- GRIA1 is functionally linked, without direction, to [shared input] AKAP5, AP2A1, AP2A2, AP2B1, AP2M1, AP2S1, BET1, CACNG2, CACNG3, CACNG4, CACNG8, EPB41L1, GOSR2, GRIP1, GRIP2, MDM2, MYO6, SCFD1, STX5.
- GRIA1 is inhibited by (-) [inhibition, shared input] PICK1.
- GRIA1 is inhibited by (-) [inhibition] TSPAN7.